Curated chemical-gene interactions, Comparative Toxicogenomics Database
Organism: Macaca mulatta

Interactions in context:
- the compound binds to and results in increased activity of CHRM1 protein (PMID 21682298)

Compound: 1-((4-cyano-4-pyridin-2-ylpiperidin-1-yl)methyl)-4-oxo-4H-quinolizine-3-carboxylic acid (MeSH C561237)
